Organism: Capra hircus
Source: miRTarBase
Content: experimentally tested microRNA to target interactions; genes are those of the organism named

Repressed targets with strong evidence (1):
- CTNNB1 (catenin beta 1): Luciferase reporter assay, Western blotting, Immunofluorescence, qRT-PCR; PMID 32083783

microRNA: hsa-miR-142-5p
